Purines
Rattus norvegicus, Comparative Toxicogenomics Database, MeSH D011687

Purines analog results in decreased expression of protein:
- Abcg2, Gpx1, Abcc4, Slc22a12, Slc22a6, Slc22a8, Sod1 (PMID 36464070)

Purines analog results in increased secretion of protein:
- Agt, Ren (PMID 36464070)

Interactions in context:
- Cromolyn Sodium inhibits the reaction [Purines analog results in decreased expression of ABCG2 protein] (PMID 36464070)
- Valsartan inhibits the reaction [Purines analog results in decreased expression of ABCG2 protein] (PMID 36464070)
- Cromolyn Sodium inhibits the reaction [Purines analog results in increased secretion of AGT protein] (PMID 36464070)
- Valsartan inhibits the reaction [Purines analog results in increased secretion of AGT protein] (PMID 36464070)
- Cromolyn Sodium inhibits the reaction [Purines analog results in decreased expression of GPX1 protein] (PMID 36464070)
- Valsartan inhibits the reaction [Purines analog results in decreased expression of GPX1 protein] (PMID 36464070)
- Cromolyn Sodium inhibits the reaction [Purines analog results in decreased expression of MRP4 protein] (PMID 36464070)
- Valsartan inhibits the reaction [Purines analog results in decreased expression of MRP4 protein] (PMID 36464070)
- Cromolyn Sodium inhibits the reaction [Purines analog results in increased secretion of REN protein] (PMID 36464070)
- Valsartan inhibits the reaction [Purines analog results in increased secretion of REN protein] (PMID 36464070)
- Cromolyn Sodium inhibits the reaction [Purines analog results in decreased expression of SLC22A12 protein] (PMID 36464070)
- Valsartan inhibits the reaction [Purines analog results in decreased expression of SLC22A12 protein] (PMID 36464070)
- Cromolyn Sodium inhibits the reaction [Purines analog results in decreased expression of SLC22A6 protein] (PMID 36464070)
- Valsartan inhibits the reaction [Purines analog results in decreased expression of SLC22A6 protein] (PMID 36464070)
- Cromolyn Sodium inhibits the reaction [Purines analog results in decreased expression of SLC22A8 protein] (PMID 36464070)
- Valsartan inhibits the reaction [Purines analog results in decreased expression of SLC22A8 protein] (PMID 36464070)
- Cromolyn Sodium inhibits the reaction [Purines analog results in decreased expression of SOD1 protein] (PMID 36464070)
- Valsartan inhibits the reaction [Purines analog results in decreased expression of SOD1 protein] (PMID 36464070)

Effects on cell and tissue processes:
- Cromolyn Sodium inhibits the reaction [Purines analog results in increased mast cell migration], in Kidney (PMID 36464070)
- Purines analog results in increased mast cell migration, in Kidney (PMID 36464070)
- Cromolyn Sodium inhibits the reaction [Purines analog results in increased membrane lipid catabolic process], in Kidney (PMID 36464070)
- Purines analog results in increased membrane lipid catabolic process, in Kidney (PMID 36464070)
- Valsartan inhibits the reaction [Purines analog results in increased membrane lipid catabolic process], in Kidney (PMID 36464070)
- Enalapril inhibits the reaction [[Streptozocin results in increased positive regulation of DNA catabolic process] which results in increased oxidation of Purines], in Heart (PMID 21416479)
- Enalapril inhibits the reaction [[Streptozocin results in increased positive regulation of DNA catabolic process] which results in increased oxidation of Purines], in Liver (PMID 21416479)
- Enalapril inhibits the reaction [[Streptozocin results in increased positive regulation of DNA catabolic process] which results in increased oxidation of Purines], in Kidney (PMID 21416479)
- [Streptozocin results in increased positive regulation of DNA catabolic process] which results in increased oxidation of Purines, in Heart (PMID 21416479)
- [Streptozocin results in increased positive regulation of DNA catabolic process] which results in increased oxidation of Purines, in Liver (PMID 21416479)
- [Streptozocin results in increased positive regulation of DNA catabolic process] which results in increased oxidation of Purines, in Kidney (PMID 21416479)
